Gata4 (MGI:MGI:95664)
GO-CAM causal activity model. Organism: Mus musculus.

Annotated activities:
- Gata4 has DNA binding [PMID 9738004]
- Gata4 has DNA-binding transcription factor activity [PMID 9738004]
- Gata4 has DNA-binding transcription factor activity, RNA polymerase II-specific [PMID 21379568]
- Gata4 has RNA polymerase II cis-regulatory region sequence-specific DNA binding; input Gcg [PMID 15539431]
- Gata4 has RNA polymerase II transcription regulatory region sequence-specific DNA binding; occurs in cardiac muscle cell [PMID 16603706]
- Gata4 has chromatin binding [PMID 21379568]
- Gata4 acts causally upstream of or within regulation of gene expression (occurs in embryonic stem cell; input Mef2c) [PMID 18400219]
- Gata4 acts causally upstream of or within positive regulation of cardiac muscle cell proliferation [PMID 19084512]
- Gata4 acts causally upstream of or within lung lobe formation (results in formation of anatomical entity right lung accessory lobe) [PMID 17142311]
- Gata4 acts causally upstream of or within heart development (results in development of pulmonary valve) [PMID 15464586]
- Gata4 acts causally upstream of or within positive regulation of transcription by RNA polymerase II (input Epo) [PMID 15766748]
- Gata4 acts causally upstream of or within tube morphogenesis [PMID 18400219]
- Gata4 acts causally upstream of or within embryonic heart tube anterior/posterior pattern specification (occurs in embryo) [PMID 9136932]
- Gata4 acts causally upstream of or within positive regulation of transcription by RNA polymerase II [PMID 8007990]
- Gata4 acts causally upstream of or within gastrulation with mouth forming second [PMID 9136933]
- Gata4 acts causally upstream of or within regulation of gene expression (occurs in embryonic stem cell; input Isl1) [PMID 18400219]
- Gata4 acts causally upstream of or within endoderm formation [PMID 8582296]
- Gata4 acts causally upstream of or within cellular response to follicle-stimulating hormone stimulus [PMID 9231805]
- Gata4 acts causally upstream of or within signal transduction involved in regulation of gene expression [PMID 18462699]
- Gata4 acts causally upstream of or within cardiac muscle tissue development (results in development of cardiac muscle tissue) [PMID 20705924]
- Gata4 acts causally upstream of or within regulation of gene expression (occurs in embryonic stem cell; input Mesp2) [PMID 18400219]
- Gata4 acts causally upstream of or within regulation of cardiac muscle cell proliferation [PMID 15902305]
- Gata4 acts causally upstream of or within cardiac muscle cell differentiation [PMID 18400219]
- Gata4 acts causally upstream of or within cardiac muscle cell differentiation (results in acquisition of features of cardiac muscle cell) [PMID 20691899]
- Gata4 acts causally upstream of or within response to estrogen [PMID 9231805]
- Gata4 acts causally upstream of or within heart development (results in development of heart atrium) [PMID 15464586]
- Gata4 acts causally upstream of or within embryonic digestive tract morphogenesis [PMID 16127717]
- Gata4 acts causally upstream of or within heart development (results in development of left ventricle cardiac muscle) [PMID 15464586]
- Gata4 acts causally upstream of or within regulation of DNA-templated transcription [PMID 9738004]
- Gata4 acts causally upstream of or within regulation of gene expression (occurs in embryonic stem cell; input Gata5) [PMID 18400219]
- Gata4 acts causally upstream of or within regulation of gene expression (occurs in embryonic stem cell; input Hand1) [PMID 18400219]
- Gata4 acts causally upstream of or within regulation of gene expression [PMID 20833366]
- Gata4 acts causally upstream of or within ventricular cardiac muscle tissue development (results in development of heart) [PMID 19084512]
- Gata4 acts causally upstream of or within regulation of gene expression (occurs in embryonic stem cell; input Tbx20) [PMID 18400219]
- Gata4 acts causally upstream of or within regulation of transcription by RNA polymerase II [PMID 14978031]
- Gata4 acts causally upstream of or within positive regulation of DNA-templated transcription [PMID 14978031]
- Gata4 acts causally upstream of or within cell-cell signaling (occurs in stomach mesenchyme) [PMID 16127717]
- Gata4 acts causally upstream of or within regulation of gene expression (occurs in embryonic stem cell; input Tbx5) [PMID 18400219]
- Gata4 acts causally upstream of or within atrioventricular valve morphogenesis [PMID 19084512]
- Gata4 acts causally upstream of or within embryonic foregut morphogenesis [PMID 9136933]
- Gata4 acts causally upstream of or within intestinal epithelial cell differentiation [PMID 9566909]
- Gata4 acts causally upstream of or within seminiferous tubule development (results in development of mouse) [PMID 21172404]
- Gata4 acts causally upstream of or within regulation of gene expression (occurs in embryonic stem cell; input Hand2) [PMID 18400219]
- Gata4 acts causally upstream of or within regulation of gene expression (occurs in embryonic stem cell; input Mesp1) [PMID 18400219]
- Gata4 acts causally upstream of or within embryonic morphogenesis [PMID 9136933]
- Gata4 acts causally upstream of or within heart development [PMID 11297508]
- Gata4 acts causally upstream of or within endocardial cushion development (results in development of heart) [PMID 19084512]
- Gata4 acts causally upstream of or within heart development (results in development of right ventricle cardiac muscle) [PMID 15464586]
- Gata4 acts causally upstream of or within epithelial cell fate commitment (occurs in jejunum; results in commitment to goblet cell) [PMID 16940177]
- Gata4 acts causally upstream of or within regulation of gene expression (occurs in embryonic stem cell; input Nkx2-5) [PMID 18400219]
- Gata4 acts causally upstream of or within positive regulation of transcription by RNA polymerase II (input Gcg) [PMID 15539431]
- Gata4 acts causally upstream of or within spermatogenesis (occurs in mouse) [PMID 21172404]
- Gata4 acts causally upstream of or within Sertoli cell differentiation (occurs in mouse) [PMID 21172404]
- Gata4 acts causally upstream of or within cellular response to gonadotropin stimulus [PMID 9231805]
- Gata4 acts causally upstream of or within cell-cell signaling (occurs in stomach epithelium) [PMID 16127717]
- Gata4 acts causally upstream of or within cardiac muscle hypertrophy in response to stress [PMID 20705924]
- Gata4 acts causally upstream of or within in utero embryonic development [PMID 20123909]
- Gata4 acts causally upstream of or within embryonic heart tube development (results in development of heart) [PMID 9136933]
- Gata4 has protein binding; input Hey2; occurs in cardiac muscle cell [PMID 16603706]
- Gata4 has protein binding; input Smarcd3 [PMID 15525990]
- Gata4 has protein binding; input Kpnb1 [PMID 17548362]
- Gata4 has protein binding; input Hdac2 [PMID 20833366]
- Gata4 has protein binding; input Uty [PMID 22192413]
- Gata4 has sequence-specific DNA binding [PMID 8455608]
- Gata4 has transcription cis-regulatory region binding [PMID 9566909]
Other statements:
- Gata4 (located in nucleus (part of granulosa cell; part of ovary follicle)) [PMID 12801993]
- Gata4 (located in nucleus (part of gut absorptive cell)) [PMID 16940177]
- Gata4 (located in nucleus) [PMID 20123909]